PDLIM5: innate immunity interactions
Curated in InnateDB. Organism: Homo sapiens.

- PDLIM5 interacts with Stat3 (physical association). pull down, epithelial cell, embryonic kidney cell line, PMID 24013128
- RNF2 interacts with PDLIM5 (physical association). anti bait coimmunoprecipitation, epithelial cell, prostate gland, PMID 24457600; affinity chromatography technology, PMID 24457600
- SUZ12 interacts with PDLIM5 (physical association). anti bait coimmunoprecipitation, epithelial cell, prostate gland, PMID 24457600; affinity chromatography technology, PMID 24457600